# HRH1
Type: protein
Organism: Homo sapiens
Identifier: P35367
Protein name: Histamine H1 receptor

Targets:
- HRH1 up-regulates the activity of GNA11 by binding. PMID 35302493
- HRH1 up-regulates the activity of GNA12 by binding. PMID 35302493
- HRH1 up-regulates the activity of GNA13 by binding. PMID 35302493, PMID 37742189
- HRH1 up-regulates the activity of GNA14 by binding. PMID 31160049, PMID 35302493
- HRH1 up-regulates the activity of GNA15 by binding. PMID 37742189, PMID 35302493
- HRH1 up-regulates the activity of GNAI1 by binding. PMID 31142646, PMID 35302493, PMID 31160049
- HRH1 up-regulates the activity of GNAI2 by binding. PMID 35302493
- HRH1 up-regulates the activity of GNAI3 by binding. PMID 31160049
- HRH1 up-regulates the activity of GNAL by binding. PMID 31160049
- HRH1 up-regulates the activity of GNAO1 by binding. PMID 37742189, PMID 35302493, PMID 31160049
- HRH1 up-regulates the activity of GNAQ by binding. PMID 31160049, PMID 35302493, PMID 31142646, PMID 37742189
- HRH1 up-regulates the activity of GNAS by binding. PMID 31160049, PMID 31142646, PMID 35302493
- HRH1 up-regulates the activity of GNAZ by binding. PMID 35302493, PMID 31160049